JAK1 may be the target molecule of (+)-terrein in the IL-6 signaling pathway in HGFs
Fungal metabolite (+)-terrein suppresses IL-6/sIL-6R-induced CSF1 secretion by inhibiting JAK1 phosphorylation in human gingival fibroblasts. Satoshi Yamamoto, et al. Heliyon. 2018 Nov;4(11):e00979. PMC6260243, F4

JAK1 may be the target molecule of (+)-terrein in the IL-6 signaling pathway in HGFs. (+)-Terrein regulates IL-6 signaling by suppressing phosphorylation of JAK1, the upstream molecule of the IL-6 signaling pathway.

Text mining of the figure suggests these Homo sapiens genes: GRB2, STAT3, VEGFA, CSF1
